(3,4-dimethoxyphenyl)methanol:hydrogen-peroxide oxidoreductase
KEGG reaction R11502

## Equation
2 (3,4-Dimethoxyphenyl)methanol + Hydrogen peroxide <=> 2 (3,4-Dimethoxyphenyl)methanol radical + 2 H2O

## Compounds
  H2O (C00001, H2O)
  Hydrogen peroxide (C00027, H2O2)
  (3,4-Dimethoxyphenyl)methanol (C21420, C9H12O3)
  (3,4-Dimethoxyphenyl)methanol radical (C21421, C9H11O3)

## Enzymes
  lignin peroxidase (EC 1.11.1.14)

## Cross-references
  RHEA: 30274
